Glycan: (GlcNAc)2 (LFuc)1
KEGG glycan G01396

[Properties]
  Mass: 570.5
  Composition: (GlcNAc)2 (LFuc)1

[Cross-references]
  CCSD
  :
  10374
  16811
  18194
  GlyTouCan:
  G62300KZ
  JCGGDB:
  JCGG-STR008716
